Curated chemical-gene interactions, Comparative Toxicogenomics Database
Organism: Oryctolagus cuniculus

The compound results in decreased activity of protein:
- GNMT (PMID 15181470)

Compound: 5'-deoxy-5'-S-isobutylthioadenosine (MeSH C013919)
